# C25-Allenic-apo-aldehyde
KEGG compound C14044
Also called: (3S,5R,6R)-3,5-Dihydroxy-6,7-didehydro-5,6-dihydro-12'-apo-beta-caroten-12'-al

## Properties
Formula: C25H34O3
Exact mass: 382.2508
Mol weight: 382.53

## Reactions
9'-cis-Neoxanthin + Oxygen <=> Xanthoxin + C25-Allenic-apo-aldehyde (R06952, EC 1.13.11.51)

## Classification
Lipids > PR  Prenol lipids > PR01 Isoprenoids > PR0107 C40 isoprenoids (tetraterpenes)

## Cross-references
PubChem: 854282
ChEBI: 34596
LIPIDMAPS: LMPR01070293
J-GLOBAL: J882.239E
